Autophagy and antiviral defense
Mammalian innate antiviral defenses: beyond
interferon. Emily A. Rex, et al. J Virol. 2025 Nov;99(11). PMC12645978, F2

Autophagy and antiviral defense. Adapted from references 98 and 119. (A) The steps of autophagy (Step 1: initiation; Step 2: phagophore elongation and closure to form autophagosome; Steps 3 and 4: autophagosome-lysosome fusion and formation of autolysosome; Step 5: degradation and recycling of autolysosome contents) are illustrated on the left, accompanied by depictions of the key proteins involved. (A, Step 1) The autophagy pathway is regulated by the PI3K/AKT/mTOR cellular signaling pathway, which influences the activity of the ULK1 complex. ULK1 activates the PI3K-Vps34-Beclin1 complex 1, initiating phagophore formation. (A, Step 2) At this step, host cargo receptors tether cargo to the membrane by interacting with LC3, targeting cargo for degradation. The ATG5–ATG12–ATG16L system and LC3-PE system aid in membrane elongation. (A, Steps 3 and 4) Proteins, including Rab GTPases, SNAREs, and the HOPS complex, coordinate the autophagosome-lysosome fusion process, leading to mature autolysosome formation (A, Steps 3 and 4). This facilitates the enzymatic breakdown and recycling of autolysosome contents (A, Step 5). (B) Model for how virophagy targets SINV for degradation in cells via the action of CDKL5 (119). (C) cGAS-STING (left), NF-κB (middle), and eIF2α kinase (right) signaling pathways can also regulate autophagy. (C, left) In the cGAS-STING pathway, STING is activated by cGAMP, after which it moves from the ER to the Golgi apparatus. STING can help promote LC3 lipidation, supporting a necessary step in autophagy. STING itself is also targeted for autophagic degradation, which ensures regulation of the pathway. (C, middle) NF-κB inhibition increases the expression of autophagy-related genes, while downregulating p-mTOR and p-AKT. This inhibition is partly due to the host receptor, OPTN, which outcompetes NEMO for binding and thereby blocks NF-κB activation. (C, right) In the PKR signaling pathway, PKR senses viral dsRNA, triggering the phosphorylation of the eIF2α translation initiation factor and activation of autophagy-related genes. Figure created with BioRender.com

Text mining of the figure suggests these Homo sapiens genes: ULK1, MTOR, ATG12, ATG5, ATG3, CDKL5, ATG7, PLEKHM1, UVRAG, SNAR-E, EIF2A, TNF, CGAS, OPTN
